Neural crest cell migration, reduced
Key event 1557, AOP-Wiki

Level of organisation: Cellular
Upstream events: Histone deacetylase inhibition; Disruption, Progenitor cells of second heart field
Downstream events: Collagen production, reduced; transposition of the great arteries

Part of:
- Histone deacetylase inhibition leads to impeded craniofacial development (AOP 274, as key event)
- Inhibition of RALDH2 causes reduced all-trans retinoic acid levels, leading to transposition of the great arteries (AOP 436, as key event)

How it works:
Neural crest cell (NCC) migration is dependent on coordinated expressional alterations of a large number of genes, such as integrins, matrix metalloproteinases, and cytoskeletal components.
The differential regulation of a panel of such genes, has been investigated in an in vitro system, which found that histone deacetylases VPA, TSA, and SAHA exerted similar gene regulatory profiles which were quite distinct from those of other compounds shown to affect NCC migration in a scratch assay (Dreser et al., 2015). A similar experimental setup has applied a broader Affymetrix chip approach to identify biomarkers specific to the inhibition of NCC migration (Pallocca et al., 2016). In vivo evidence for the importance of specific HDACs to NCC migration has been provided by genetic knock down experiments in zebrafish embryos (DeLaurier et al., 2012).
It is likely that the NCC migratory inhibition exerted by HDAC inhibitors is, at least in part, due to the broad transcriptomic impact of HDAC action on histones. However, it cannot be excluded HDAC inhibition could, to some degree, be effects altered acetylation patterns on other proteins, e.g. tubulin acetylation has been shown to be affected by HDAC activity (Hubbert et al., 2002).

How it is measured or detected:
NCC migration can be assessed in vitro by scratch assays, and in vivo in developing zebrafish embryos by confocal microscopy with the sox10 fluorescent reporter fishline. Sox10 is a recognized marker of migratory NCCs (Britsch et al., 2001).

References:
Britsch, S., Goerich, D.E., Riethmacher, D., Peirano, R.I., Rossner, M., Nave, K.A., et al. (2001), Genes Dev 15: 66–78.
DeLaurier, A., Nakamura, Y., Braasch, I., Khanna, V., Kato, H., Wakitani, S., et al. (2012), BMC Dev Biol 12: 16.
Dreser, N., Zimmer, B., Dietz, C., Sügis, E., Pallocca, G., Nyffeler, J., et al. (2015), Neurotoxicology 50: 56–70.
Hubbert, C., Guardiola, A., Shao, R., Kawaguchi, Y., Ito, A., Nixon, A., et al. (2002), Nature 417: 455–458.
Pallocca, G., Grinberg, M., Henry, M., Frickey, T., Hengstler, J.G., Waldmann, T., et al. (2016), Arch Toxicol 90: 159–180.